MNXR136147: sirohydrochlorin dehydrogenase (NAD)

Reaction: NADH + Sirochlorin = sirohydrochlorin + NAD(+)
Not balanced or not checked.
Compounds:
- NADH (MNXM10; chebi:57945), C21H27N7O14P2, charge -2, SMILES NC(=O)C1=CN([C@@H]2O[C@H](COP(=O)([O-])OP(=O)([O-])OC[C@H]3O[C@@H](N4C=NC5=C4N=CN=C5N)[C@H](O)[C@@H]3O)[C@@H](O)[C@H]2O)C=CC1
- Sirochlorin (MNXM12943; seedM:cpd15658)
- sirohydrochlorin (MNXM740871; chebi:58351), C42H38N4O16, charge -8, SMILES C[C@@]1(CC(=O)[O-])/C2=C/C3=C(CC(=O)[O-])C(CCC(=O)[O-])=C(/C=C4\N=C(/C=C5\N/C(=C\C(=N2)[C@H]1CCC(=O)[O-])[C@@](C)(CC(=O)[O-])[C@@H]5CCC(=O)[O-])C(CC(=O)[O-])=C4CCC(=O)[O-])N3
- NAD(+) (MNXM8; chebi:57540), C21H26N7O14P2, charge -1, SMILES NC(=O)C1=CC=C[N+]([C@@H]2O[C@H](COP(=O)([O-])OP(=O)([O-])OC[C@H]3O[C@@H](N4C=NC5=C4N=CN=C5N)[C@H](O)[C@@H]3O)[C@@H](O)[C@H]2O)=C1

The same reaction in each source database:
- ModelSEED rxn10006 (sirohydrochlorin dehydrogenase (NAD); SHCHD2): NAD + 2 H+ + Sirohydrochlorin = NADH + Sirochlorin
